Slfn4 (MGI:MGI:1329010)
GO-CAM causal activity model. Organism: Mus musculus.

Annotated activities:
- Slfn4 has no recorded molecular function [GO_REF:0000015]
- Slfn4 acts causally upstream of or within response to bacterium [PMID 23012479]
Other statements:
- Slfn4 has no recorded location [GO_REF:0000015]